Starch and Sucrose metabolism (SABIO-RK pathway)
Class: Carbohydrate Metabolism

1. n UDP-D-galacturonate <-> n UDP + Pectin
2. CTP + D-Glucose 1-phosphate <-> Diphosphate + CDPglucose
   glucose-1-phosphate cytidylyltransferase (EC 2.7.7.33): Salmonella typhi rfbF (Q8Z5I4)
3. CTP + alpha-D-Glucose 1-phosphate <-> Diphosphate + CDPglucose
4. H2O + m+n Carboxymethylcellulose <-> n Carboxymethylcellulose + m Carboxymethylcellulose
5. alpha,alpha-Trehalose + Alkylphosphonate <-> Trehalose 6-phosphate
6. H2O + 6-Phospho-beta-D-glucosyl-(1,4)-D-glucose <-> Glucose 6-phosphate + D-Glucose
7. H2O + 6-Phospho-beta-D-glucosyl-(1,4)-D-glucose <-> D-Glucose 6-phosphate + D-Glucose
8. Protein N-phosphohistidine + Maltose <-> Protein histidine + Maltose 6'-phosphate
   protein-Npi-phosphohistidine---maltose phosphotransferase (EC 2.7.1.208): Bacillus subtilis malP (P54715)
   cofactors: Phosphoenolpyruvate
9. Sucrose + Protein N-phosphohistidine <-> Protein histidine + Sucrose 6-phosphate
10. D-Fructose + UDP-N-acetyl-D-glucosamine <-> UDP + 2-Acetamido-2-deoxy-alpha-D-glucopyranosyl-beta-D-fructofuranoside
   sucrose synthase (EC 2.4.1.13): Solanum tuberosum P10691
11. Glycerate 1,3-bisphosphate + D-Glucose 1-phosphate <-> Glycerate 3-phosphate + D-Glucose 1,6-bisphosphate
   phosphoglucomutase (EC 5.4.2.2): Acetobacter xylinus celB (P38569)
   glucose-1,6-bisphosphate synthase (EC 2.7.1.106): Bos taurus; Mus musculus Pgm2l1 (Q8CAA7)
   cofactors: Mg2+
12. Phosphate + Glycogen <-> alpha-D-Glucose 1-phosphate + alpha-D-Glucan
   phosphorylase (EC 2.4.1.1): Corynebacterium callunae Q8KQ56; Oryctolagus cuniculus; Solanum tuberosum
13. H2O + Celloheptaose <-> D-Glucose + Cellohexaose
14. UTP + D-Glucose 1-phosphate <-> Diphosphate + UDPglucose
   UTP---glucose-1-phosphate uridylyltransferase (EC 2.7.7.9): Acer pseudoplatanus; Arabidopsis thaliana UGP2 (F4KGY8), UGP2 (Q9M9P3); Bos taurus UGP2 (Q07130); Cucumis melo Q19TV8; Escherichia coli; Felis silvestris catus; Homo sapiens UGP2 (Q16851); Hordeum vulgare Q43772; Oryctolagus cuniculus; Saccharomyces cerevisiae; Solanum tuberosum P19595; Sorghum bicolor
   UDP-N-acetylglucosamine diphosphorylase (EC 2.7.7.23): Escherichia coli glmU (P0ACC7); Sus scrofa
   glucose-1-phosphate cytidylyltransferase (EC 2.7.7.33): Salmonella typhi rfbF (Q8Z5I4)
   UTP-monosaccharide-1-phosphate uridylyltransferase (EC 2.7.7.64): Cucumis melo USP (Q0GZS3); Pisum sativum USP (Q5W915)
   activators (+): Glycerate 3-phosphate
   inhibitors (-): D-Galactose 1-phosphate; Phosphate; UDP; UDPgalactose
   cofactors: Mg2+
15. UTP + alpha-D-Glucose 1-phosphate <-> Diphosphate + UDP-D-glucose
   UTP---glucose-1-phosphate uridylyltransferase (EC 2.7.7.9): Arabidopsis thaliana UGP3 (F4IY62); Homo sapiens UGP2 (Q16851); Solanum tuberosum P19595
   UDP-N-acetylglucosamine diphosphorylase (EC 2.7.7.23): Arabidopsis thaliana
   inhibitors (-): UDP
   cofactors: Mg2+
16. CDP-3,6-dideoxy-D-glucose <-> CDP-3,6-dideoxy-D-mannose
17. NADP+ + CDP-3,6-dideoxy-D-glucose <-> H+ + NADPH + CDP-4-dehydro-3,6-dideoxy-D-glucose
18. UDP-D-glucose + D-Lyxose <-> UDP + alpha-D-Glucopyranosyl-alpha-D-lyxopyranoside
   sucrose synthase (EC 2.4.1.13): Solanum tuberosum
19. H2O + Cellohexaitol <-> Cellotriose + Cellotriitol
   cellulase (EC 3.2.1.4): Bacillus sp. celA (P06566); Bacillus subtilis Q45532
20. H2O + n Levan <-> m Levan + n-1 Levan
21. Acceptor + UDPglucuronate <-> UDP + beta-D-Glucuronide
22. Phosphate + Maltopentaose <-> alpha-D-Glucose 1-phosphate + Maltotetraose
   phosphorylase (EC 2.4.1.1): Corynebacterium callunae Q8KQ56; Escherichia coli malP (P00490); Thermus thermophilus
23. UDP-D-glucose + D-Xylulose <-> UDP + alpha-D-Glucopyranosyl-alpha-D-xylulofuranoside
   sucrose synthase (EC 2.4.1.13): Solanum tuberosum
24. H2O + Cyclomaltodextrin <-> Maltodextrin
25. H2O + p-Nitrophenyl-beta-D-cellotrioside <-> Cellotriose + p-Nitrophenol
   cellulase (EC 3.2.1.4): Bacillus sp. P29019
26. H2O + beta-Methyl-D-glucopyranoside <-> Methanol + beta-D-Glucose
   beta-glucosidase (EC 3.2.1.21): Oryza sativa BGLU7 (Q75I93); Prunus dulcis
27. H2O + alpha-Methyl-D-glucopyranoside <-> Methanol + alpha-D-Glucose
   alpha-glucosidase (EC 3.2.1.20): Pyrococcus furiosus; Saccharomyces cerevisiae
28. H2O + 4-Nitrophenyl-alpha-D-maltoheptaoside-4,6-O-ethylidene <-> 4,6-O-Ethylidene-alpha-D-maltopentaoside + 4-Nitrophenyl-alpha-D-maltoside
   alpha-amylase (EC 3.2.1.1): Alteromonas haloplanktis amy (P29957); Sus scrofa AMY2 (P00690)
29. Sucrose + dTDP <-> D-Fructose + dTDPglucose
   sucrose synthase (EC 2.4.1.13): Solanum tuberosum P10691
30. alpha-D-Glucose 1-phosphate + 3-Phospho-D-glyceroyl phosphate <-> alpha-D-Glucose 1,6-bisphosphate + 3-Phospho-D-glycerate
31. H2O + Cellopentaitol <-> Cellobiose + Cellotriitol
   cellulase (EC 3.2.1.4): Bacillus sp.; Bacillus subtilis Q45532
32. n Glucose + (1,4-alpha-D-Glucosyl)n <-> n Maltose
33. n Glucose + Amylose <-> n Maltose
34. H2O + Maltotriose <-> alpha-D-Glucose + Maltose
   alpha-amylase (EC 3.2.1.1): Homo sapiens AMY2A (P04746)
   alpha-glucosidase (EC 3.2.1.20): Apis mellifera Q17058; Aspergillus nidulans; Bacillus sp.; Mortierella alliacea agdA (Q876Z7); Oryctolagus cuniculus; Solanum tuberosum mal2 (Q9LEC9)
   alpha-D-xyloside xylohydrolase (EC 3.2.1.177): Sulfolobus solfataricus xylS (Q9P999)
   inhibitors (-): Acarbose
35. n H2O + Pectin <-> n Methanol + Pectate
36. UDP-D-glucose + L-Sorbose <-> UDP + alpha-D-Glucopyranosyl-alpha-L-sorbofuranoside
   sucrose synthase (EC 2.4.1.13): Solanum tuberosum
37. Glucose 1-phosphate <-> Glucose 6-phosphate
   phosphoglucomutase (EC 5.4.2.2): Homo sapiens PGM1 (P36871), PGM2L1 (Q6PCE3), PGM2 (Q96G03); Saccharomyces cerevisiae; Triticum aestivum PGM (Q8VX48)
   activators (+): Glucose 1,6-bisphosphate
   inhibitors (-): 2,3-Bisphosphoglycerate; Fructose bisphosphate; Fructose-1,6-bisphosphatase
   cofactors: Glucose 1,6-bisphosphate; Mg2+
38. D-Xylose + 1,4-beta-D-Xylan <-> H2O + 1,4-beta-D-Xylan
   endo-1,4-beta-xylanase (EC 3.2.1.8): Bacillus circulans xlnA (P09850); Bacillus subtilis xynA (P18429), xylB (Q45VU1), Q84F88; Bacillus thermodenitrificans; Cellvibrio japonicus xyn11A (Q59674); Geobacillus stearothermophilus P40943; Neurospora crassa; Scheffersomyces stipitis; Thermobifida fusca
   inhibitors (-): Co2+; Cu2+; Hg2+; Ni2+
39. UDP-D-glucose + 1-Deoxy-1-fluoro-beta-D-fructose <-> UDP + 1'-Deoxy-1'-fluoro-beta-D-fructofuranosyl-alpha-D-glucopyranoside
   sucrose synthase (EC 2.4.1.13): Solanum tuberosum P10691
40. UDP-D-galactose + D-Fructose <-> UDP + 1-alpha-D-Galactopyranosyl-2-beta-D-fructofuranoside
   sucrose synthase (EC 2.4.1.13): Solanum tuberosum
41. CDPglucose <-> H2O + CDP-4-dehydro-6-deoxy-D-glucose
42. H2O + Trehalose 6-phosphate <-> Phosphate + alpha,alpha-Trehalose
   trehalose-phosphatase (EC 3.1.3.12): Saccharomyces cerevisiae TPS2 (P31688), TPS1 (Q00764)
   cofactors: Mg2+
43. H2O + Trehalose 6-phosphate <-> Glucose 6-phosphate + D-Glucose
   alpha,alpha-phosphotrehalase (EC 3.2.1.93): Escherichia coli treC (P28904)
44. H2O + Trehalose 6-phosphate <-> D-Glucose 6-phosphate + D-Glucose
   maltose-6'-phosphate glucosidase (EC 3.2.1.122): Klebsiella pneumoniae
45. H2O + Glucose 6-phosphate <-> Phosphate + D-Glucose
46. H2O + Glucose 6-phosphate <-> Phosphate + Glucose
   sugar-phosphatase (EC 3.1.3.23): Lactococcus lactis subsp. lactis
   N-acylneuraminate-9-phosphatase (EC 3.1.3.29): Homo sapiens NANP (Q8TBE9)
   glucose-6-phosphatase (EC 3.1.3.9): Mustela vison; Streptococcus bovis
   inositol-phosphate phosphatase (EC 3.1.3.25): Lilium longiflorum
   alkaline phosphatase (EC 3.1.3.1): Homo sapiens ALPI (P09923)
   5-amino-6-(5-phospho-D-ribitylamino)uracil phosphatase (EC 3.1.3.104): Bacillus subtilis ycsE (P42962)
   acid phosphatase (EC 3.1.3.2): Escherichia coli; Ipomoea batatas PAP1 (Q9SE00)
   Phosphoric monoester hydrolases (EC 3.1.3): Mus musculus
   activators (+): HPr S46A; HPr S46D; Mg2+
   cofactors: Fe3+; Mg2+; Mn2+
47. Glucose 6-phosphate <-> D-Fructose 6-phosphate
   glucose-6-phosphate isomerase (EC 5.3.1.9): Mus musculus Gpi (P06745); Ustilago maydis
48. D-Glucose <-> D-Glucose
   enzyme (EC ): Lactococcus lactis subsp. lactis; Mycoplasma gallisepticum; Plasmodium falciparum; Rattus norvegicus Slc2a1 (P11167); Saccharomyces cerevisiae; Spinacia oleracea Q9LLE2
   (EC -): Saccharomyces bayanus; Saccharomyces cerevisiae; Saccharum officinarum
49. D-Glucose + Levan <-> Sucrose + Levan
50. ATP + D-Glucose <-> ADP + Glucose 6-phosphate
   hexokinase (EC 2.7.1.1): Bos taurus; Brugia malayi Bm4678 (Q56VN6); Homo sapiens HK1 (P19367); Rattus norvegicus; Saccharomyces cerevisiae; Schistosoma mansoni Q26609; Schizosaccharomyces pombe hxk1 (Q09756); Trypanosoma cruzi HK (Q8ST54)
   glucokinase (EC 2.7.1.2): Homo sapiens GCK (P35557)
   activators (+): Mg2+
   inhibitors (-): 1,5-Anhydroglucitol 6-phosphate; 6-Aminoglucose; AMP; Diphosphate
51. ATP + D-Glucose <-> ADP + D-Glucose 6-phosphate
   hexokinase (EC 2.7.1.1): Asterias amurensis; Bacteroides fragilis Q64YW5; Bos taurus HK1 (P27595); Botrytis cinerea hxk (A1Z0M7); Candida albicans HXK1 (Q59RW5); Drosophila melanogaster; Entamoeba histolytica HXK1 (Q27647), HXK2 (Q27648); Gallus gallus; Homo sapiens HK1 (P19367), GCK (P35557), HK2 (P52789), HK3 (P52790); Kluyveromyces lactis RAG5 (P33284); Mus musculus; Nicotiana tabacum HXK2 (Q6Q8A5); Oncorhynchus mykiss HK1 (Q5G1T8); Oryctolagus cuniculus; Pisum sativum; Plasmodium falciparum HK (Q02155); Rana catesbeiana; Rattus norvegicus Hk1 (P05708), Hk2 (P27881), Hk3 (P27926); Saccharomyces cerevisiae HXK1 (P04806), HXK2 (P04807); Salmo salar; Schizosaccharomyces pombe hxk2 (P50521); Solanum chacoense; Solanum tuberosum HXK1 (O64390); Sulfolobus tokodaii ST2354 (Q96Y14); Sus scrofa; Thermoproteus tenax hxk (Q7ZAH1); Trypanosoma brucei Tb10.70.5800 (Q38C41), HK (Q95PL2); Trypanosoma cruzi Tc00.1047053508951.20 (Q4D3P5), Tc00.1047053510121.20 (Q4DQ27), HK (Q8ST54)
   glucokinase (EC 2.7.1.2): Acer pseudoplatanus; Aeropyrum pernix glk (Q9YA47); Botrytis cinerea glk (A1Z0M6); Escherichia coli glk (P0A6V8); Homo sapiens GCK (P35557); Lactococcus lactis subsp. lactis glk (Q9CE25); Lysinibacillus sphaericus glck (A0SZU9); Mus musculus; Mycobacterium tuberculosis ppgK (A5U654); Oncorhynchus mykiss GK (O93314); Pisum sativum; Rattus norvegicus Gck (P17712); Saccharomyces cerevisiae GLK1 (P17709); Saccharum officinarum; Salmo salar; Streptococcus pyogenes
   N-acetylglucosamine kinase (EC 2.7.1.59): Escherichia coli nagK (P75959)
   N-acylmannosamine kinase (EC 2.7.1.60): Escherichia coli nanK (P45425)
   fructokinase (EC 2.7.1.4): Escherichia coli mak (P23917)
   allose kinase (EC 2.7.1.55): Escherichia coli alsK (P32718)
   activators (+): 5-({3-isopropoxy-5-[2-(3-thienyl)ethoxy]benzoyl}amino)-1,3,4-thiadiazole-2-carboxylic acid; 6-[(3isobutoxy-5-isopropoxybenzoyl)amino]nicotinic acid; Sorbitol
   inhibitors (-): (3-Bromo-phenyl)-aminomethylene-1,1-bisphosphonate; (9-Ethyl-9H-3-carbazolyl)-aminomethylene-1,1-biphosphonate; 1,5-Anhydro-D-glucitol 6-phosphate; 1,5-Anhydroglucitol 6-phosphate; 2,3-Bisphosphoglycerate; 2-(Pyridin-4-yl)-1-hydroxyethane-1,1-bisphosphonate; 2-Deoxy-D-glucose; 2-Phospho-D-glycerate; ADP; AMP; ATP4-; D-Fructose; D-Fructose 6-phosphate; D-Galactose; D-Glucosamine; D-Glucose 1,6-bisphosphate; D-Lyxose; D-Mannose; D-Xylose; Diphosphate; Fructose 1,6-bisphosphate; Fructose 6-phosphate; Geigerinin; Glycerate 3-phosphate; Glycerone phosphate; Mg2+; N-Acetyl-D-glucosamine; N-Acetylglucosamine; Phosphate; Phosphoenolpyruvate; Reduced glutathione; Stearate; Trehalose 6-phosphate; alpha,beta-Methylene ADP; alpha-D-Mannoheptulopyranose
   cofactors: Magnesium chloride; Mg2+
52. D-Glucose 6-phosphate <-> D-Fructose 6-phosphate
   glucose-6-phosphate isomerase (EC 5.3.1.9): Aeropyrum pernix pgi/pmi (Q9YE01); Archaeoglobus fulgidus; Aspergillus niger pgiA (Q874Q4); Bacillus caldotenax; Bos taurus GPI (Q3ZBD7); Conger conger; Daphnia magna; Entamoeba histolytica C4M7X4; Escherichia coli pgi (P0A6T1); Fundulus heteroclitus; Geobacillus stearothermophilus pgi1 (P13375), pgi2 (P13376); Homo sapiens GPI (P06744); Ictalurus punctatus; Lactobacillus casei; Lactococcus lactis subsp. lactis; Methanocaldococcus jannaschii pgi (Q59000); Methanosarcina mazei; Mus musculus Gpi (P06745); Mycobacterium tuberculosis pgi (A5U0Y6), pgi (P9WN69); Oryctolagus cuniculus GPI (Q9N1E2); Pisum sativum; Plasmodium falciparum GGI.R1 (P18240); Pyrobaculum aerophilum pgi/pmi (Q8ZWV0); Pyrococcus furiosus pgiA (P83194); Rattus norvegicus Gpi (Q6P6V0); Rhizobium meliloti pgiA1 (Q92MQ8); Saccharomyces cerevisiae PGI1 (P12709); Salmonella typhimurium; Spinacia oleracea; Thermococcus litoralis; Thermoplasma acidophilum Ta1419 (Q9HIC2); Trypanosoma brucei PGI (P13377); Trypanosoma cruzi; Ustilago maydis
   activators (+): Mg2+
   inhibitors (-): 1-Deoxy-D-fructose 6-phosphate; 2-Deoxy-2-fluoro-D-glucose 6-phosphate; 2-Deoxy-D-arabino-hexose 6-phosphate; 4-Phospho-D-erythronate; 5-Phospho-D-arabinonohydroxamic acid; 5-Phosphoarabinonate; 6-Phospho-D-gluconate; 6-Phosphogluconate; ADP; AMP; ATP; Arsenate; D-Arabinose 5-phosphate; D-Erythritol 4-phosphate; D-Erythrose 4-phosphate; D-Fructose 2,6-bisphosphate; D-Glucosamine 6-phosphate; D-Sorbitol 6-phosphate; Dimethylglyoxal; Erythrose-4-phosphate; Ethylenediaminetetraacetic acid; Glycerate 3-phosphate; Melarsen oxide; Phenylglyoxal; Phosphate; Phosphoenolpyruvate; Pyridoxal phosphate; Ribose 5-phosphate; Ribulose 5-phosphate; Sorbitol 6-phosphate; Suramin
   cofactors: Fe2+; Mn2+; Ni2+; Zn2+
53. H2O + D-Glucose 6-phosphate <-> Phosphate + D-Glucose
   glucose-6-phosphatase (EC 3.1.3.9): Cavia porcellus Q8K3T9; Homo sapiens G6PC1 (P35575), G6PC3 (Q9BUM1); Rattus norvegicus G6pc1 (P43428)
   inositol-phosphate phosphatase (EC 3.1.3.25): Homo sapiens IMPA1 (P29218)
   acid phosphatase (EC 3.1.3.2): Lactococcus lactis subsp. lactis; Lupinus luteus
   inhibitors (-): Vanadate
   cofactors: Mg2+
54. H2O + Maltose 6'-phosphate <-> D-Glucose 6-phosphate + D-Glucose
   maltose-6'-phosphate glucosidase (EC 3.2.1.122): Bacillus subtilis glvA (P54716); Clostridium acetobutylicum malH (Q97LM4); Fusobacterium mortiferum malH (O06901); Klebsiella pneumoniae
   activators (+): 1,4-Dithiothreitol
   cofactors: Mn2+; NAD+
55. H2O + Sucrose 6-phosphate <-> Phosphate + Sucrose
   sucrose-phosphate phosphatase (EC 3.1.3.24): Oryza sativa; Saccharum officinarum Q4FCW1; Spinacia oleracea
56. H2O + Sucrose 6-phosphate <-> alpha-D-Glucose 6-phosphate + beta-D-Fructose
   beta-fructofuranosidase (EC 3.2.1.26): Fusobacterium mortiferum; Klebsiella pneumoniae scrB (P27217); Lactococcus lactis subsp. lactis scrB (Q04937); Streptococcus mutans scrB (P13522)
   inhibitors (-): Sucrose
57. alpha-D-Glucose 1-phosphate <-> alpha-D-Glucose 6-phosphate
   phosphoglucomutase (EC 5.4.2.2): Bacillus cereus; Bacillus subtilis pgcA (P18159); Drosophila melanogaster Pgm1 (Q9VUY9); Homo sapiens PGM3 (O95394), PGM1 (P36871), PGM2 (Q96G03); Lactococcus lactis subsp. cremoris; Micrococcus luteus; Pseudomonas aeruginosa algC (P26276); Saccharomyces cerevisiae PRM15 (Q03262); Solanum tuberosum
   phosphomannomutase (EC 5.4.2.8): Homo sapiens PMM1 (Q92871)
   activators (+): Ethylenediaminetetraacetic acid; alpha-D-Glucose 1,6-bisphosphate
   inhibitors (-): 2,3-Bisphospho-D-glycerate; 2,3-Bisphosphoglycerate; D-Fructose 1,6-bisphosphate; GTP; Hg2+; UTP; alpha-D-Ribose 1-phosphate
   cofactors: D-Glucose 1,6-bisphosphate; Mg2+; alpha-D-Glucose 1,6-bisphosphate
58. ATP + alpha-D-Glucose 1-phosphate <-> ADP + alpha-D-Glucose 1,6-bisphosphate
59. GTP + alpha-D-Glucose 1-phosphate <-> Diphosphate + GDPglucose
60. ATP + alpha-D-Glucose 1-phosphate <-> Diphosphate + ADP alpha-D-glucoside
   glucose-1-phosphate adenylyltransferase (EC 2.7.7.27): Hordeum vulgare P30524, P55238, P55239; Solanum lycopersicum agpL3 (P93230), AgpL1 (Q15I65), Q42882; Solanum tuberosum P23509, SH2 (P55241); Triticum aestivum AGP-L (P12299), AGP-S (P30523); Zea mays P23509, SH2 (P55241), LOC541902 (Q947C0)
   activators (+): Fructose 6-phosphate; Glucose 6-phosphate; Glyceraldehyde 3-phosphate; Glycerate 3-phosphate
   inhibitors (-): ADP; CrATP; Glycerate 3-phosphate; Phosphate
   cofactors: Mg2+
61. 2 alpha-D-Glucose 1-phosphate <-> alpha-D-Glucose + alpha-D-Glucose 1,6-bisphosphate
62. H2O + Cellohexaose <-> D-Glucose + Cellopentaose
   beta-glucosidase (EC 3.2.1.21): Bacteroides ovatus BACOVA_02644 (A7LXS8), BACOVA_02659 (A7LXU3); Oryza sativa BGLU26 (A3BMZ5), BGLU7 (Q75I93), BGLU8 (Q75I94)
   beta-mannosidase (EC 3.2.1.25): Hordeum vulgare B5A496
   glucan 1,3-beta-glucosidase (EC 3.2.1.58): Candida albicans XOG1 (P29717)
   glucan 1,4-beta-glucosidase (EC 3.2.1.74): Hordeum vulgare
63. Cellulose + UDPglucose <-> UDP + Cellulose
64. Amylose + UDPglucose <-> UDP + Amylose
65. 2 NAD+ + H2O + UDPglucose <-> 2 NADH + H+ + UDPglucuronate
   UDP-glucose 6-dehydrogenase (EC 1.1.1.22): Arabidopsis thaliana UGD4 (Q9FM01), UGD3 (Q9LF33), UGD2 (Q9LIA8); Escherichia coli ugd (P76373); Homo sapiens UGDH (O60701); Lilium longiflorum; Phaseolus vulgaris; Streptococcus pyogenes hasB (P0C0F4); Zea mays
   inhibitors (-): UDPgalacturonate; UDPxylose
66. UDPglucose + 1,3-beta-D-Glucan <-> UDP + 1,3-beta-D-Glucan
67. D-Fructose + UDPglucose <-> UDP + Sucrose
   sucrose synthase (EC 2.4.1.13): Acer pseudoplatanus; Anabaena sp. Q9ZEV2; Daucus carota P49035; Hordeum vulgare SS1 (P31922); Oryza sativa SUS1 (P31924); Phaseolus aureus SS1 (Q01390); Pyrus pyrifolia PypSUS1 (Q9FRX3); Solanum tuberosum P10691; Vigna radiata SS1 (Q01390)
   sucrose-phosphate synthase (EC 2.4.1.14): Pisum sativum SUS2 (O24301), sus (O24302), sus3 (Q9AVR8)
   activators (+): Mg2+; Mn2+
   inhibitors (-): Cu2+; Glucose
68. UDPglucose + (1,4-alpha-D-Glucosyl)n <-> UDP + (1,4-alpha-D-Glucosyl)n
   glycogen(starch) synthase (EC 2.4.1.11): Rattus norvegicus
69. alpha-D-Glucose 6-phosphate + UDPglucose <-> UDP + Trehalose 6-phosphate
70. H2O + UDPglucose <-> UMP + D-Glucose 1-phosphate
   nucleoside-triphosphate diphosphatase (EC 3.6.1.9): Hordeum vulgare sagppase (Q9AVV7); Rattus norvegicus Enpp3 (P97675)
   UDP-sugar diphosphatase (EC 3.6.1.45): Sus scrofa
71. UDPglucose + ROH <-> UDP + D-Glucoside
72. D-Fructose 6-phosphate + UDPglucose <-> UDP + Sucrose 6-phosphate
73. UDP-D-glucose + ROH <-> UDP + D-Glucoside
74. UDP-D-glucose + D-Fructose <-> UDP + Sucrose
   sucrose synthase (EC 2.4.1.13): Hordeum vulgare SS2 (P31923); Saccharum hybrid; Saccharum officinarum Q9LKR0; Solanum lycopersicum P49037; Solanum tuberosum P10691, sus4 (Q7Y078)
   inhibitors (-): D-Fructose; UDP-D-glucose
75. UDP-D-glucose + Cellulose <-> UDP + Cellulose
76. UDP-D-glucose + 1,3-beta-D-Glucan <-> UDP + 1,3-beta-D-Glucan
77. UDP-D-glucose + Amylose <-> UDP + Amylose
78. alpha-D-Glucose 6-phosphate + UDP-D-glucose <-> UDP + Trehalose 6-phosphate
79. 2 NAD+ + H2O + UDP-D-glucose <-> 2 NADH + H+ + UDPglucuronate
   UDP-glucose 6-dehydrogenase (EC 1.1.1.22): Saccharum hybrid
   inhibitors (-): UDPxylose
80. H2O + UDP-D-glucose <-> alpha-D-Glucose 1-phosphate + UMP
81. UDP-D-glucose + D-Fructose 6-phosphate <-> UDP + Sucrose 6-phosphate
   sucrose-phosphate synthase (EC 2.4.1.14): Saccharum officinarum
   inhibitors (-): Phosphate
82. NAD+ + H2O + CDP-4-dehydro-3,6-dideoxy-D-glucose <-> NADH + H+ + CDP-4-dehydro-6-deoxy-D-glucose
83. H2O + NADP+ + CDP-4-dehydro-3,6-dideoxy-D-glucose <-> H+ + NADPH + CDP-4-dehydro-6-deoxy-D-glucose
84. H2O + Cellotriose <-> D-Glucose + Cellobiose
   beta-glucosidase (EC 3.2.1.21): Oryza sativa BGLU26 (A3BMZ5), BGLU7 (Q75I93), BGLU8 (Q75I94)
   beta-mannosidase (EC 3.2.1.25): Hordeum vulgare B5A496
   glucan 1,4-beta-glucosidase (EC 3.2.1.74): Hordeum vulgare; Thermotoga neapolitana gghA (B9K7M5)
85. H2O + beta-D-Glucuronide <-> Alcohol + D-Glucuronate
86. ATP + alpha-D-Glucose <-> alpha-D-Glucose 6-phosphate + ADP
   hexokinase (EC 2.7.1.1): Rattus norvegicus Hk1 (P05708), Hk2 (P27881), Hk3 (P27926); Saccharomyces cerevisiae
   glucokinase (EC 2.7.1.2): Rattus norvegicus; Saccharomyces cerevisiae
87. D-Fructose <-> D-Fructose
   enzyme (EC ): Saccharum officinarum
88. ATP + D-Fructose <-> ADP + D-Fructose 6-phosphate
   hexokinase (EC 2.7.1.1): Ascaris suum Q6SYC5; Asterias amurensis; Bacteroides fragilis Q64YW5; Botrytis cinerea hxk (A1Z0M7); Drosophila melanogaster; Homo sapiens HK1 (P19367), GCK (P35557); Nicotiana tabacum HXK2 (Q6Q8A5); Oryctolagus cuniculus; Rattus norvegicus Hk1 (P05708), Hk2 (P27881), Hk3 (P27926); Saccharomyces cerevisiae HXK2 (P04807); Schizosaccharomyces pombe hxk2 (P50521), hxk1 (Q09756); Solanum chacoense; Solanum tuberosum HXK1 (O64390); Sulfolobus tokodaii ST2354 (Q96Y14); Sus scrofa; Thermoproteus tenax hxk (Q7ZAH1); Trypanosoma brucei; Trypanosoma cruzi
   fructokinase (EC 2.7.1.4): Acer pseudoplatanus; Escherichia coli mak (P23917); Lactococcus lactis subsp. lactis Q09124, scrK (Q9CFI9); Oryza sativa FRK1 (A2WXV8), FRK2 (A2YQL4); Rattus norvegicus; Saccharum officinarum; Zea mays
   glucokinase (EC 2.7.1.2): Aeropyrum pernix glk (Q9YA47); Homo sapiens GCK (P35557); Lysinibacillus sphaericus glck (A0SZU9); Pisum sativum; Salmo salar
   ribokinase (EC 2.7.1.15): Homo sapiens RBKS (Q9H477)
   activators (+): 5-({3-isopropoxy-5-[2-(3-thienyl)ethoxy]benzoyl}amino)-1,3,4-thiadiazole-2-carboxylic acid; 6-[(3isobutoxy-5-isopropoxybenzoyl)amino]nicotinic acid; D-Glucose
   inhibitors (-): 2-Deoxyglucose; D-Mannose; Glucosamine
   cofactors: Mg2+; Phosphate
89. H2O + Cellobiose <-> 2 beta-D-Glucose
   beta-glucosidase (EC 3.2.1.21): Bacteroides ovatus BACOVA_02659 (A7LXU3); Hordeum vulgare BGQ60 (Q40025); Oryza sativa BGLU26 (A3BMZ5), BGLU7 (Q75I93), BGLU8 (Q75I94), BGLU6 (Q8L7J2); Phanerochaete chrysosporium BGL1B (Q25BW4), BGL1A (Q25BW5)
   beta-mannosidase (EC 3.2.1.25): Hordeum vulgare B5A496
   glucan 1,4-beta-glucosidase (EC 3.2.1.74): Hordeum vulgare; Thermotoga neapolitana gghA (B9K7M5)
   glucan 1,3-beta-glucosidase (EC 3.2.1.58): Candida albicans XOG1 (P29717)
90. Phosphate + Cellobiose <-> alpha-D-Glucose 1-phosphate + D-Glucose
91. Phosphate + Cellobiose <-> D-Glucose + D-Glucose 1-phosphate
   cellobiose phosphorylase (EC 2.4.1.20): Thermotoga neapolitana cbpA (B9K7M6)
92. H2O + Cellobiose <-> 2 D-Glucose
   beta-glucosidase (EC 3.2.1.21): Oryza sativa BGLU7 (Q75I93)
93. Phosphate + Maltose <-> D-Glucose + beta-D-Glucose 1-phosphate
94. H2O + Maltose <-> 2 alpha-D-Glucose
   oligo-1,6-glucosidase (EC 3.2.1.10): Suncus murinus SI (O62653)
   sucrose alpha-glucosidase (EC 3.2.1.48): Suncus murinus SI (O62653)
   alpha-glucosidase (EC 3.2.1.20): Apis mellifera Q17058; Aspergillus nidulans agdB (Q9C1S7); Bacillus sp.; Erwinia rhapontici palH (Q9AI65); Mortierella alliacea agdA (Q876Z7); Oryctolagus cuniculus; Paecilomyces lilacinus; Pyrococcus furiosus; Rattus norvegicus Si (P23739), Gaa (Q6P7A9); Solanum tuberosum mal2 (Q9LEC9); Thermus thermophilus TT_C0107 (Q72LF2)
   alpha-D-xyloside xylohydrolase (EC 3.2.1.177): Sulfolobus solfataricus xylS (Q9P999)
   activators (+): Ca2+
   cofactors: 1,4-Dithiothreitol; Mn2+; NAD+
95. Maltose <-> alpha,alpha-Trehalose
96. H2O + Pectate <-> D-Galacturonate + Pectate
   polygalacturonase (EC 3.2.1.15): Aspergillus niger pgaII (P26214); Gibberella fujikuroi PGA (Q07181)
97. UDP-D-xylose + 1,4-beta-D-Xylan <-> UDP + 1,4-beta-D-Xylan
98. UDPxylose + 1,4-beta-D-Xylan <-> UDP + 1,4-beta-D-Xylan
99. H2O + alpha,alpha-Trehalose <-> 2 D-Glucose
   alpha,alpha-trehalase (EC 3.2.1.28): Metacordyceps brittlebankisoides Q6UDD8; Metarhizium anisopliae Q6UDD9, Q6UDE0, ntl1 (Q9HDE9); Metarhizium flavoviride
   alpha-glucosidase (EC 3.2.1.20): Bacillus sp.; Thermus thermophilus TT_C0107 (Q72LF2)
   activators (+): Ca2+
100. Phosphate + alpha,alpha-Trehalose <-> D-Glucose + beta-D-Glucose 1-phosphate
101. ATP + Glucose <-> ADP + Glucose 6-phosphate
   hexokinase (EC 2.7.1.1): Ascaris suum Q6SYC5; Aspergillus niger hxk (O93964); Bos taurus HK1 (P27595); Canis familiaris; Entamoeba histolytica HXK1 (Q27647); Homo sapiens HK1 (P19367); Leishmania mexicana HK (Q4VT68); Mus musculus Hk2 (O08528), Hk1 (P17710); Oncorhynchus mykiss; Oryctolagus cuniculus; Plasmodium falciparum HK (Q02155); Rattus norvegicus Gck (P17712), Hk2 (P27881); Saccharomyces cerevisiae HXK1 (P04806), HXK2 (P04807); Schistosoma mansoni Q26609; Toxoplasma gondii HXK (Q969A8); Triticum aestivum Q52QT9; Ustilago maydis
   glucokinase (EC 2.7.1.2): Bufo marinus; Escherichia coli glk (P0A6V8); Geobacillus stearothermophilus; Rattus norvegicus Gck (P17712), Gckr (Q07071); Saccharomyces cerevisiae GLK1 (P17709); Streptococcus mutans; Sus scrofa
   glucokinase (EC 2.7.1.1 2.7.1.2): Rattus norvegicus
   N-acetylglucosamine kinase (EC 2.7.1.59): Escherichia coli nagK (P75959)
   activators (+): Phosphate
   inhibitors (-): 1,5-Anhydro-D-glucitol 6-phosphate; 1,5-Anhydroglucitol 6-phosphate; 2-Phospho-D-glycerate; AMP; Citrate; Cu2+; D-Erythrose 4-phosphate; D-Glyceraldehyde 3-phosphate; D-Mannose; D-Ribose 5-phosphate; D-Ribulose 5-phosphate; D-Xylose; D-Xylulose 5-phosphate; Diphosphate; Fructose; Fructose 6-phosphate; Glucose 1,6-diphosphate; Glycerate 3-phosphate; Glycerone phosphate; Hycanthone; Mannose 6-phosphate; N-((N-Glycylglycyl)glycyl)-2-amino-2-deoxy-D-glucose; N-(6-Aminohexanoyl)-2-amino-2-deoxy-D-glucose; N-(Glycylglycyl)-2-amino-2-deoxy-D-glucose; N-Acetylglucosamine; S-Nitrosoglutathione; alpha-D-Mannoheptulopyranose
   cofactors: Mg2+
102. ATP + D-Fructose 6-phosphate <-> ADP + D-Fructose 1,6-bisphosphate
   6-phosphofructokinase (EC 2.7.1.11): Aeropyrum pernix APE_0012 (Q9YG89); Amycolatopsis methanolica pfkA (Q8VU09); Aspergillus niger pfkA (P78985); Bacillus licheniformis pfkA (Q65G82); Bacillus macquariensis pfkA (Q59214); Blastocladiella emersonii; Bombus atratus; Bos taurus; Canis familiaris; Chlorocebus sp.; Crassostrea virginica; Desulfurococcus amylolyticus; Dictyostelium discoideum pfkA (P90521); Dunaliella marina; Escherichia coli pfkB (P06999), pfkA (P0A796); Fasciola hepatica; Gallus gallus pfk (Q90YA3); Geobacillus stearothermophilus pfkA (P00512); Homo sapiens PFKM (P08237), PFKL (P17858), PFKP (Q01813); Kluyveromyces lactis PFK1 (Q03215), PFK2 (Q03216); Lactobacillus acidophilus pfkA (Q5FKG6); Lactobacillus casei; Lactobacillus delbrueckii subsp. bulgaricus pfkA (P80019); Lactobacillus plantarum pfkA (Q88VY1); Lactococcus lactis subsp. lactis pfkA (P0DOB6); Leishmania donovani pfk (Q9BIC6); Mus musculus Pfkl (P12382), Pfkm (P47857), Pfkp (Q9WUA3); Musa acuminata; Mustela vison; Mytilus galloprovincialis; Oncorhynchus mykiss; Oryctolagus cuniculus PFKM (P00511); Pichia pastoris PFK3 (A7MAS3), PFK1 (Q8NJU8); Plasmodium falciparum; Pseudomonas doudoroffii; Rattus norvegicus Pfkl (P30835), Pfkm (P47858), Pfkp (P47860); Ricinus communis; Saccharomyces cerevisiae PFK1 (P16861), PFK2 (P16862); Saccharomyces pastorianus; Saccharum officinarum; Schistosoma mansoni PFK (Q27778); Schizosaccharomyces pombe pfk1 (O42938); Selenastrum minutum; Spinacia oleracea PFK (A1XM06); Streptococcus thermophilus pfkA (Q9L9E3); Streptomyces coelicolor pfkA1 (O08333); Sus scrofa; Thermotoga maritima pfkA (Q9WY52); Thermus sp.; Trachemys scripta; Trypanosoma brucei brucei pfk (O15648); Trypanosoma cruzi pfk (Q4E657); Ustilago maydis UMAG_02512 (A0A0D1DZW1); Zapus hudsonius
   activators (+): 3',5'-Cyclic AMP; AMP; Ammonium sulfate; D-Fructose 2,6-bisphosphate; Fructose 2,6-bisphosphate; GDP; K+; KCl; Mg2+; Mn2+; NH4+; NH4Cl; NaCl; Phosphate; Potassium phosphate
   inhibitors (-): 1-Deoxy-D-fructose 6-phosphate; 2,3-Bisphosphoglycerate; 2,5-Anhydro-D-glucitol 6-phosphate; 2-Oxoglutarate; 2-Phospho-D-glycerate; 2-Phosphoglycolate; AMP; ATP; Adenylyl imidodiphosphate; Ammonium sulfate; Arabinose 5-phosphate; Ca2+; Citrate; Cu2+; D-Fructose; D-Fructose 1-phosphate; D-Fructose 2,6-bisphosphate; Diphosphate; Gafrinin; Glycerate 3-phosphate; Griesenin; Hycanthone; Ivalin; KCl; NaCl; Phosphate; Phosphoenolpyruvate; Vermeerin; beta,gamma-Methylene ATP; sn-Glycerol 3-phosphate
   cofactors: K+; Mg2+; Mn2+
103. Sucrose + (1,4-alpha-D-Glucosyl)n <-> D-Fructose + (1,4-alpha-D-Glucosyl)n
   amylosucrase (EC 2.4.1.4): Deinococcus radiodurans; Neisseria polysaccharea ams (Q9ZEU2)
104. FAD + Sucrose <-> FADH2 + 3-Ketosucrose
105. Sucrose + Dextran <-> D-Fructose + Dextran
   sucrose---1,6-alpha-glucan 3(6)-alpha-glucosyltransferase (EC 2.4.1.125): Streptococcus mutans
   dextransucrase (EC 2.4.1.5): Lactobacillus hilgardii gtf (E1UYR9); Streptococcus mutans gtfB (P08987), gtfC (P13470), gtfD (P49331)
106. H2O + Sucrose <-> D-Glucose + D-Fructose
   amylosucrase (EC 2.4.1.4): Deinococcus radiodurans; Neisseria polysaccharea ams (Q9ZEU2)
   beta-fructofuranosidase (EC 3.2.1.26): Acer pseudoplatanus; Arabidopsis thaliana CWINV1 (Q43866); Daucus carota Q9ZR47; Glycine max cwinv (Q7XA49); Pyrus pyrifolia PpAIV1 (B2NIA0), PpAIV2 (B2NIA1); Rumex dentatus; Saccharum officinarum; Solanum lycopersicum TIV1 (P29000); Solanum tuberosum; Streptococcus mutans scrB (P13522)
   inulosucrase (EC 2.4.1.9): Lactobacillus johnsonii inuJ (Q74K42)
   levansucrase (EC 2.4.1.10): Streptococcus salivarius ftf (Q55242)
   inhibitors (-): ATP; CTP; Ca2+; Cu2+; GTP; Magnesium chloride; Mercuric chloride; Mn2+; Pyridoxal phosphate; SDS; Tris chloride; Tromethamine; UTP; Urea; p-Chloromercuribenzoate
   cofactors: Ca2+
107. H2O + Sucrose <-> alpha-D-Glucose + beta-D-Fructose
   beta-fructofuranosidase (EC 3.2.1.26): Acer pseudoplatanus; Fusobacterium mortiferum Q09122; Klebsiella pneumoniae; Lactobacillus reuteri; Lactococcus lactis subsp. lactis scrB (Q04937); Phaseolus aureus INVA (P29001); Triticum aestivum
   sucrose alpha-glucosidase (EC 3.2.1.48): Suncus murinus SI (O62653)
   alpha-glucosidase (EC 3.2.1.20): Apis mellifera Q17058; Bacillus sp.; Erwinia rhapontici palH (Q9AI65)
   levansucrase (EC 2.4.1.10): Gluconacetobacter diazotrophicus
   cofactors: 1,4-Dithiothreitol; Mn2+; NAD+
108. Phosphate + Sucrose <-> alpha-D-Glucose 1-phosphate + D-Fructose
109. Sucrose <-> Sucrose
   enzyme (EC ): Arabidopsis thaliana SWEET12 (O82587), SUC1 (Q39232), SUC5 (Q9C8X2); Saccharum officinarum
   (EC -): Arabidopsis thaliana
110. ADP + Sucrose <-> D-Fructose + ADP alpha-D-glucoside
   sucrose synthase (EC 2.4.1.13): Acer pseudoplatanus; Anabaena sp. Q9ZEV2; Hordeum vulgare SS2 (P31923); Oryza sativa SUS1 (P31924); Phaseolus aureus SS1 (Q01390); Pyrus pyrifolia PypSUS1 (Q9FRX3); Solanum tuberosum sus4 (Q7Y078); Spinacia oleracea
   activators (+): Mg2+; Mn2+
   inhibitors (-): Tromethamine
111. Phosphate + Sucrose <-> D-Glucose 1-phosphate + D-Fructose
   sucrose 6F-phosphate phosphorylase (EC 2.4.1.329): Thermoanaerobacterium thermosaccharolyticum spp (D9TT09)
112. ATP + beta-D-Fructose <-> beta-D-Fructose 6-phosphate + ADP
113. alpha-D-Glucose 6-phosphate <-> beta-D-Fructose 6-phosphate
   glucose-6-phosphate isomerase (EC 5.3.1.9): Rattus norvegicus; Saccharomyces cerevisiae
114. alpha-D-Glucose 6-phosphate + H2O <-> Phosphate + alpha-D-Glucose
115. H2O + GDPglucose <-> GMP + D-Glucose 1-phosphate
116. H2O + GDPglucose <-> alpha-D-Glucose 1-phosphate + GMP
117. H2O + ADP alpha-D-glucoside <-> AMP + D-Glucose 1-phosphate
   ADP-ribose diphosphatase (EC 3.6.1.13): Thermus thermophilus TTHA0528 (Q5SKW5)
   ADP-sugar diphosphatase (EC 3.6.1.21): Arabidopsis thaliana NUDT14 (Q9SZ63)
   cofactors: Mg2+
118. H2O + ADP alpha-D-glucoside <-> AMP + alpha-D-Glucose 1-phosphate
   nucleoside-triphosphate diphosphatase (EC 3.6.1.9): Hordeum vulgare sagppase (Q9AVV7)
119. Amylose + ADP alpha-D-glucoside <-> ADP + Amylose
   starch synthase (EC 2.4.1.21): Zea mays Ss1 (O49064), dull1 (O64923)
   activators (+): Citrate
120. (1,4-alpha-D-Glucosyl)n + ADP alpha-D-glucoside <-> ADP + (1,4-alpha-D-Glucosyl)n
   starch synthase (EC 2.4.1.21): Zea mays Ss1 (O49064)
   activators (+): Citrate
121. H2O + Cellopentaose <-> D-Glucose + Cellotetraose
   beta-glucosidase (EC 3.2.1.21): Hordeum vulgare; Oryza sativa BGLU26 (A3BMZ5), BGLU7 (Q75I93), BGLU8 (Q75I94)
   glucan 1,3-beta-glucosidase (EC 3.2.1.58): Hordeum vulgare
   beta-mannosidase (EC 3.2.1.25): Hordeum vulgare B5A496
   glucan 1,4-beta-glucosidase (EC 3.2.1.74): Hordeum vulgare
122. H2O + Cellulose <-> beta-D-Glucose + Cellulose
123. GDP + Cellulose <-> Cellulose + GDPglucose
124. H2O + Cellulose <-> Cellulose + Cellobiose
125. Amylose <-> 1-alpha-D-{(1,4)-alpha-D-Glucosyl}(n-1)-alpha-D-glucopyranoside
126. Amylose <-> Starch
127. UDPglucuronate <-> UDP-D-galacturonate
   UDP-glucuronate 4-epimerase (EC 5.1.3.6): Anabaena flos-aquae; Arabidopsis thaliana GAE4 (O22141), GAE1 (Q9M0B6)
   inhibitors (-): AMP; NAD+; NADP+; UDPglucose; UDPxylose; UMP
128. UDPglucuronate <-> CO2 + UDP-D-xylose
   UDP-glucuronate decarboxylase (EC 4.1.1.35): Arabidopsis thaliana UXS1 (Q8VZC0), UXS3 (Q9FIE8); Cryptococcus neoformans UXS1 (Q96V00); Oryza sativa Os01g0315800 (Q75PK7), UXS-3 (Q8W3J0); Triticum aestivum
   carboxy-lyases (EC 4.1.1): Lemna minor
   inhibitors (-): NADP+; TDP; UDP; UTP; dTTP
   cofactors: NAD+
129. UDPglucuronate <-> CO2 + UDPxylose
130. H2O + 1,3-beta-D-Glucan <-> D-Glucose + 1,3-beta-D-Glucan
   glucan 1,3-beta-glucosidase (EC 3.2.1.58): Hordeum vulgare
   licheninase (EC 3.2.1.73): Bacillus amyloliquefaciens xylB (Q45VU1), Q84F88
131. H2O + 1,3-beta-D-Glucan <-> alpha-D-Glucose + 1,3-beta-D-Glucan
132. (1,4-alpha-D-Glucosyl)n <-> 1-alpha-D-{(1,4)-alpha-D-Glucosyl}(n-1)-alpha-D-glucopyranoside
133. Phosphate + (1,4-alpha-D-Glucosyl)n <-> D-Glucose 1-phosphate + (1,4-alpha-D-Glucosyl)n
   phosphorylase (EC 2.4.1.1): Rattus norvegicus; Zapus hudsonius
134. 2 D-Glucose 1-phosphate <-> alpha-D-Glucose + alpha-D-Glucose 1,6-bisphosphate
135. D-Glucose 1-phosphate <-> D-Glucose 6-phosphate
   phosphoglucomutase (EC 5.4.2.2): Arabidopsis thaliana PGMP (Q9SCY0); Pseudomonas aeruginosa algC (P26276); Saccharomyces cerevisiae PGM1 (P33401), PGM2 (P37012), PRM15 (Q03262); Zea mays
   beta-phosphoglucomutase (EC 5.4.2.6): Escherichia coli ycjU (P77366)
   phosphomannomutase (EC 5.4.2.8): Oryctolagus cuniculus
   activators (+): D-Glucose 1,6-bisphosphate; Glucose 1,6-bisphosphate; Mg2+; alpha-D-Glucose 1,6-bisphosphate
   inhibitors (-): Fructose 1,6-bisphosphate
   cofactors: Glucose 1,6-bisphosphate; Mg2+
136. ATP + D-Glucose 1-phosphate <-> ADP + D-Glucose 1,6-bisphosphate
137. ATP + D-Glucose 1-phosphate <-> Diphosphate + ADP alpha-D-glucoside
   glucose-1-phosphate adenylyltransferase (EC 2.7.7.27): Arabidopsis thaliana APS1 (P55228), ADG2 (P55229), APL2 (P55230), APL3 (P55231), At2g21590 (Q9SIK1); Solanum tuberosum
   activators (+): 1,4-Dithiothreitol; 2-Phospho-D-glycerate; D-Ribose 5-phosphate; Glycerate 3-phosphate; Phosphoenolpyruvate; alpha-Glycerol phosphate
   inhibitors (-): Phosphate
138. GTP + D-Glucose 1-phosphate <-> Diphosphate + GDPglucose
   mannose-1-phosphate guanylyltransferase (EC 2.7.7.13): Sus scrofa GMPPB (P0C5I2)
139. D-Glucose 1-phosphate <-> alpha-D-Glucose 6-phosphate
   phosphoglucomutase (EC 5.4.2.2): Rattus norvegicus Pgm1 (P38652); Saccharomyces cerevisiae
140. H2O + D-Glucoside <-> alpha-D-Glucose + ROH
141. beta-D-Glucose 1-phosphate <-> beta-D-Glucose 6-phosphate
   beta-phosphoglucomutase (EC 5.4.2.6): Escherichia coli ycjU (P77366); Euglena gracilis; Lactococcus lactis subsp. lactis pgmB (P71447); Neisseria meningitidis
   phosphoglucosamine mutase (EC 5.4.2.10): Escherichia coli glmM (P31120)
   activators (+): Mg2+; alpha-D-Glucose 1,6-bisphosphate; beta-D-Glucose 1,6-bisphosphate
   cofactors: Glucose 1,6-diphosphate; Mg2+; beta-D-Glucose 1,6-bisphosphate
142. H2O + Cellotetraose <-> D-Glucose + Cellotriose
   glucan 1,4-beta-glucosidase (EC 3.2.1.74): Hordeum vulgare Q42835; Thermotoga neapolitana gghA (B9K7M5)
   beta-glucosidase (EC 3.2.1.21): Bacteroides ovatus BACOVA_02644 (A7LXS8), BACOVA_02659 (A7LXU3); Oryza sativa BGLU26 (A3BMZ5), BGLU7 (Q75I93), BGLU8 (Q75I94)
   beta-mannosidase (EC 3.2.1.25): Hordeum vulgare B5A496
   glucan 1,3-beta-glucosidase (EC 3.2.1.58): Candida albicans XOG1 (P29717)
143. H2O + Starch <-> alpha-D-Glucose + Amylose
144. H2O + Starch <-> Starch + Dextrin
   alpha-amylase (EC 3.2.1.1): Glycine max LOC100792499 (F9W2W3); Lactobacillus amylovorus Q48502; Lactobacillus plantarum O06915
   cofactors: Ca2+
145. Phosphate + Starch <-> D-Glucose 1-phosphate + Amylose
   phosphorylase (EC 2.4.1.1): Corynebacterium callunae Q8KQ56
   inhibitors (-): D-Glucono-1,5-lactone
146. Phosphate + Starch <-> alpha-D-Glucose 1-phosphate + Amylose
147. Starch <-> Maltose + Maltodextrin
148. H2O + Starch <-> alpha-D-Glucose + Starch
   alpha-glucosidase (EC 3.2.1.20): Oryctolagus cuniculus; Paecilomyces lilacinus
149. H2O + Dextrin <-> alpha-D-Glucose + Dextrin
150. H2O + Isomaltose <-> 2 alpha-D-Glucose
   glucan 1,6-alpha-glucosidase (EC 3.2.1.70): Streptococcus mutans dexB (Q99040)
   oligo-1,6-glucosidase (EC 3.2.1.10): Suncus murinus SI (O62653)
   alpha-glucosidase (EC 3.2.1.20): Apis mellifera Q17058; Aspergillus nidulans agdB (Q9C1S7); Bacillus sp.; Paecilomyces lilacinus; Pyrococcus furiosus; Thermus thermophilus TT_C0107 (Q72LF2)
   activators (+): Ca2+
151. ATP + H2O + Isomaltose <-> ADP + Phosphate + Isomaltose